# ATP11C mutation
KEGG variant 286410v1, Homo sapiens
Type: Loss of function
Gene: ATP11C  ATPase phospholipid transporting 11C (ATP11C blood group)

Variations:
* mutations; OmimVar: 300516

Networks:
* Efferocytosis (nt06535)

Diseases:
* X-linked congenital hemolytic anemia (H02658)

References:
* Arashiki N et al. ATP11C is a major flippase in human erythrocytes and its defect causes congenital hemolytic anemia. Haematologica 101:559-65 (2016) PMID:26944472
